L-histidine degradation into L-glutamate in Koribacter versatilis (strain Ellin345)

Class: Amino-acid degradation

Sub-pathway: N-formimidoyl-L-glutamate from L-histidine
Step 1 of 3: Histidine ammonia-lyase, gene hutH (Acid345_1410), UniProt Q1IRT8, EC 4.3.1.3
  L-histidine = trans-urocanate + NH4(+) [RHEA:21232]
  Location: Cytoplasm
  Evidence for the pathway: by sequence model
